# Irr - Rhodospirillales

Organism: Rhodospirillales
Source: RegPrecise 3
Regulator type: Transcription factor
Regulation mode: repressor
Genomes: Azospirillum sp. B510 (1 genes); Rhodospirillum rubrum ATCC 11170 (3 genes); Magnetospirillum magnetotacticum MS-1 (4 genes); Magnetospirillum magneticum AMB-1 (1 genes); Rhodospirillum centenum SW (4 genes)
Most common sites: AGTTTAGAATAATTCCAGATT, GGTTTTGAGTGGTTTTAATCT, TTCCTAGAGCAATTCCAATAT, AAATAAGAATAATTCTATACA, AGTTTGGGATCATTCCAAACT, CTCTTAGAATAATTCTAGACG

Regulated gene orthologs, most conserved first:
- ccpA (Cytochrome c551 peroxidase (EC 1.11.1.5)): 4 of 5 genomes (AZL_001890, Rru_A1789, amb2822, RC1_3828)
- bfr (Bacterioferritin (cytochrome b1)): 3 of 5 genomes (Rru_A2195, Magn03005274, RC1_3428)
- irr (Iron-responsive regulator Irr): 2 of 5 genomes (Magn03009205, RC1_2944)
- bfd (bacterioferritin-associated ferredoxin): 1 of 5 genomes (Rru_A2196)
- fhuA (Ferrichrome-iron outer membrane receptor): 1 of 5 genomes (Magn03006487)
- sufS2 (Cysteine desulfurase (EC 2.8.1.7)): 1 of 5 genomes (Magn03001119)
- dps1 (Non-specific DNA-binding protein Dps / Iron-binding ferritin-like antioxidant protein / Ferroxidase (EC 1.16.3.1)): 1 of 5 genomes (RC1_1876)

Biological process: Iron homeostasis
Effector: Heme
Regulator family: FUR
